Microsomal-membrane-proteins (cpd27521) in ModelSEED biochemistry

Synonyms: [microsomal-membrane-protein]; a microsomal-membrane protein

MetaCyc Microsomal-membrane-proteins

Consumed in:
- Triphosphate + Microsomal-membrane-proteins <=> PPi + Phospho-Microsomal-membrane-proteins (rxn17730, EC 2.7.99.1)
- Triphosphate + Microsomal-membrane-proteins <=> PPi (rxn48208, EC 2.7.99.1)